Reaction: NADH + 15-dehydro-prostaglandin A2 + H(+) = prostaglandin A2 + NAD(+)
Mass and charge balanced.
Compounds:
- NADH (MNXM10; chebi:57945), C21H27N7O14P2, charge -2, SMILES NC(=O)C1=CN([C@@H]2O[C@H](COP(=O)([O-])OP(=O)([O-])OC[C@H]3O[C@@H](N4C=NC5=C4N=CN=C5N)[C@H](O)[C@@H]3O)[C@@H](O)[C@H]2O)C=CC1
- 15-dehydro-prostaglandin A2 (MNXM1132829; metacycM:CPD-24261), C20H27O4, charge -1, SMILES CCCCCC(=O)/C=C/[C@H]1C=CC(=O)[C@@H]1C/C=C\CCCC(=O)[O-]
- H(+) (MNXM1; mnx:PROTON), H, charge 1, SMILES [H+]
- prostaglandin A2 (MNXM7702; chebi:133370), C20H29O4, charge -1, SMILES CCCCC[C@H](O)/C=C/[C@H]1C=CC(=O)[C@@H]1C/C=C\CCCC(=O)[O-]
- NAD(+) (MNXM8; chebi:57540), C21H26N7O14P2, charge -1, SMILES NC(=O)C1=CC=C[N+]([C@@H]2O[C@H](COP(=O)([O-])OP(=O)([O-])OC[C@H]3O[C@@H](N4C=NC5=C4N=CN=C5N)[C@H](O)[C@@H]3O)[C@@H](O)[C@H]2O)=C1

The same reaction in each source database:
- MetaCyc: prostaglandin A2 + NAD+ => 15-dehydro-prostaglandin A2 + NADH + H+

Names: 15-hydroxyprostaglandin dehydrogenase (NAD(+))
EC numbers: 1.1.1.141 (15-hydroxyprostaglandin dehydrogenase (NAD(+)))
Source identifiers: MetaCyc RXN-22265
MetaNetX MNXR193781
